Reaction: NADH + H+ + O2 + Nitrobenzene <-> NAD+ + H2O + p-Nitrophenol (SABIO-RK)

Methylosinus trichosporium: enzyme. Source: Key amino acid residues in the regulation of soluble methane monooxygenase catalysis by component B (PMID 12741818).
  - O2 + H+ + NADH + Nitrobenzene => p-Nitrophenol + NAD+ + H2O
Methylosinus trichosporium: methane monooxygenase (soluble) (EC 1.14.13.25), mmoB (P27356). Source: Key amino acid residues in the regulation of soluble methane monooxygenase catalysis by component B (PMID 12741818).
  - H+ + Nitrobenzene + NADH + O2 => H2O + p-Nitrophenol + NAD+
  - Nitrobenzene + H+ + O2 + NADH => p-Nitrophenol + H2O + NAD+
  - O2 + NADH + H+ + Nitrobenzene => NAD+ + p-Nitrophenol + H2O
  - Nitrobenzene + NADH + H+ + O2 => p-Nitrophenol + NAD+ + H2O
  - NADH + Nitrobenzene + O2 + H+ => H2O + NAD+ + p-Nitrophenol
  - H+ + O2 + NADH + Nitrobenzene => H2O + NAD+ + p-Nitrophenol
  - H+ + O2 + Nitrobenzene + NADH => H2O + NAD+ + p-Nitrophenol; pH 7.6, 25 °C; concentration(NADH) 0.0001 M, kcat 0.3 ± 0.01 s^-1, concentration(Nitrobenzene) 0.0016 M
  - O2 + Nitrobenzene + H+ + NADH => NAD+ + p-Nitrophenol + H2O
  - H+ + NADH + O2 + Nitrobenzene => H2O + p-Nitrophenol + NAD+
  - H+ + O2 + NADH + Nitrobenzene => p-Nitrophenol + NAD+ + H2O
  - Nitrobenzene + O2 + H+ + NADH => p-Nitrophenol + NAD+ + H2O
  - NADH + H+ + Nitrobenzene + O2 => p-Nitrophenol + H2O + NAD+
  - NADH + H+ + O2 + Nitrobenzene => H2O + p-Nitrophenol + NAD+